flavin biosynthesis III (fungi)

Source: MetaCyc pathway diagram

Processes:
1. GTP + 3 H2O => diphosphate + 2,5-diamino-6-(5-phospho-D-ribosylamino)pyrimidin-4(3H)-one + 2 H+ + formate
   catalysed by: CT_731; AT5G64300; GTP cyclohydrolase II; RibA (needs or is activated by Mg2+, Zn2+) (inhibited by guanosine tetraphosphate, diphosphate, XTP); ToxB
2. H+ + 2,5-diamino-6-(5-phospho-D-ribosylamino)pyrimidin-4(3H)-one + NADH => NAD+ + 2,5-diamino-6-(5-phospho-D-ribitylamino)pyrimidin-4(3H)-one
   catalysed by: ArfC; 2,5-diamino-6-(ribosylamino)-4-(3H)-pyrimidinone 5'-phosphate reductase
3. 2,5-diamino-6-(5-phospho-D-ribitylamino)pyrimidin-4(3H)-one + H2O + H+ => 5-amino-6-(5-phospho-D-ribitylamino)uracil + ammonium
   catalysed by: DRAP deaminase
4. 5-amino-6-(5-phospho-D-ribitylamino)uracil + H2O => ARP + phosphate
   catalysed by: YbjI; YcsE [plasma membrane]; YigB
5. D-ribulose 5-phosphate => formate + 1-deoxy-L-glycero-tetrulose 4-phosphate + H+
   catalysed by: RibB; 3,4-dihydroxy-2-butanone 4-phosphate synthase; AT5G64300
6. H+ + 2 6,7-dimethyl-8-(1-D-ribityl)lumazine => riboflavin + ARP
   catalysed by: RibE; RibC; riboflavine synthetase; riboflavin synthase (inhibited by riboflavin)
7. ARP + 1-deoxy-L-glycero-tetrulose 4-phosphate => 6,7-dimethyl-8-(1-D-ribityl)lumazine + 2 H2O + H+ + phosphate
   catalysed by: RibE; 6,7-dimethyl-8-ribityllumazine synthase; RibH; chloroplastic 6,7-dimethyl-8-ribityllumazine synthase
8. riboflavin + ATP => H+ + FMN + ADP
   catalysed by: bifunctional riboflavin kinase / FMN adenylyltransferase; RibF; riboflavin kinase; RibC; riboflavin kinase [mitochondrial inner membrane]
9. FMN + H+ + ATP => diphosphate + FAD
   catalysed by: RibF; FAD synthetase; RibL (needs or is activated by Co2+) (inhibited by diphosphate); RibC; bifunctional riboflavin kinase / FMN adenylyltransferase

Identifier: PWY-6168
